MNXR158208: Transport of HisLysGlu, Extracellular

Reaction: PMF (MNXM01) [side 1] + Histidyl-Lysyl-Glutamate (MNXM744744) [side 1] = PMF (MNXM01) [side 2] + Histidyl-Lysyl-Glutamate (MNXM744744) [side 2]
Mass and charge balanced. Transport between compartments.
Compounds:
- PMF (MNXM01; mnx:PMF), H, charge 1, SMILES [H+]
- Histidyl-Lysyl-Glutamate (MNXM744744; biggM:hislysglu), C17H28N6O6, charge 0, SMILES N[C@H](CC1=CNC=N1)C(=O)N[C@@H](CCCC[NH3+])C(=O)N[C@H](CCC(=O)[O-])C(=O)O

The same reaction in each source database:
- BiGG HISLYSGLUt (Transport of HisLysGlu, Extracellular): H+ [cytosol] + Histidyl-Lysyl-Glutamate [cytosol] = H+ [extracellular] + Histidyl-Lysyl-Glutamate [extracellular]
- VMH HISLYSGLUt: h [extracellular] + Histidyl-Lysyl-Glutamate [extracellular] => h [cytosol] + Histidyl-Lysyl-Glutamate [cytosol]
